# MerR regulon

Organism: Ralstonia eutropha H16
Source: RegPrecise 3
Regulator type: Transcription factor
Regulation mode: activator
Size: 2 genes in 1 operons
Method: comparative genomics reconstruction; positions are relative to the first gene's start codon

Regulated operons:
Operon h16_B0904-h16_B0905
  Site: ACTCCGTACCTTGGTACGGACC at -142 (score 6.3)
  h16_B0904 (H16_B0904): hypothetical protein
  h16_B0905 (H16_B0905): hypothetical protein

Biological process: Mercury resistance
Effector: Mercury ion, (Hg2+)
Regulator family: MerR
Regulator locus tag: H16_B0903
Regulog: MerR - Ralstonia
